Pathway figure: CD28 costimulation, IL-2 signaling, and mTOR pathway regulate Otub1 and GRAIL expression, controlling proliferation in primary naive CD4 T cells
Paper: Naive CD4 T Cell Proliferation Is Controlled by Mammalian Target of Rapamycin Regulation of GRAIL Expression. Jack T. Lin, et al. J Immunol. ;182(10):5919-5928. PMC2853371, F9
Automatic matches of the figure's words to Homo sapiens gene names (unchecked): CD28, APC, MTOR, OTUB1, CD4, PC
Automatic matches of the figure's words to Mus musculus gene names (unchecked): Cd28, Apc, Mtor, Otub1, Cd4, pc

Caption: The CD28 costimulation, IL-2 signaling, and mTOR pathway regulate Otub1 and GRAIL expression, controlling proliferation in primary naive CD4 T cells. CTLA4-Ig, anti-IL-2, and Rapamycin regulation of Otub1 and GRAIL expression controls naive CD4 T cell proliferation. A, Productive activation of naive CD4 T cells leading to proliferation comes about through TCR engagement and CD28 costimulation, IL-2 production, signaling through the IL-2R leading to phosphorylation of Akt and activation of mTOR, expression of Otub1 protein, and subsequent GRAIL degradation, allowing proliferation to occur. B, CTLA4-Ig blocks CD28 costimulation, does not allow IL-2 production, thus prevents Akt phosphorylation, mTOR is inactive, and Otub1 protein is absent, leading to the maintenance of GRAIL, inhibiting proliferation. C, Anti-IL-2 blocks IL-2R engagement, thus preventing Akt phosphorylation, mTOR is inactive, and Otub1 protein is absent, leading to the maintenance of GRAIL, inhibiting proliferation. D, Rapamycin blocks the activity of mTOR, prevents protein expression of Otubain-1, leading to the maintenance of GRAIL, inhibiting proliferation.
